Pyrones
Homo sapiens, Comparative Toxicogenomics Database, MeSH D011753

Pyrones results in decreased susceptibility to protein:
- TNF (PMID 21296074)

Interactions in context:
- Pyrones inhibits the reaction [TNF protein results in increased phosphorylation of NFKBIA protein] (PMID 21296074)
- Pyrones inhibits the reaction [TNF protein results in increased phosphorylation of RELA protein] (PMID 21296074)
- Pyrones inhibits the reaction [TNF protein results in increased expression of SOD2 mRNA] (PMID 21296074)
- Pyrones inhibits the reaction [TNF protein results in increased expression of SOD2 protein] (PMID 21296074)
- [6-methoxycomaparvin co-treated with Pyrones] results in decreased susceptibility to TNF protein (PMID 21296074)
- Pyrones inhibits the reaction [TNF protein results in increased expression of TNFAIP3 mRNA] (PMID 21296074)
- Pyrones inhibits the reaction [TNF protein results in increased expression of XIAP mRNA] (PMID 21296074)
